Organism: Homo sapiens
Source: miRTarBase
Content: experimentally tested microRNA to target interactions; genes are those of the organism named

Weak evidence from HITS-CLIP, PMID 19536157 (2):
KLRD1 PCTP

Weak evidence from HITS-CLIP, PMID 23313552 (6):
CHTOP, ERGIC1, TJP1, ZFR, ZNF443, ZNF799

Weak evidence from HITS-CLIP, PMID 23824327 (8):
MARVELD1, FZD9, CNPPD1, KIAA1549L, PRKX, DAZAP2, LGALS8, TNFAIP3

Weak evidence from HITS-CLIP, PMID 27418678 (1):
XRCC1

Weak evidence from PAR-CLIP, PMID 20371350 (13):
CDV3, CREBZF, CTDNEP1, GALNT7, GHITM, GRWD1, MTRNR2L3, MTRNR2L9, PURA, RASEF, RO60, SHLD2, ZNF711

Weak evidence from PAR-CLIP, PMID 21572407 (18):
BICD2, DSG2, ELK4, GDE1, KLHL28, LYRM2, MORC3, PAPOLG, PPP1R12A, RAC1, RELCH, TNRC6C, TPRKB, UBE2A, UBL3, UTP14C, WBP4, ZNF678

Weak evidence from PAR-CLIP, PMID 22012620 (6):
PRPF40A, HIVEP2, TRUB1, TGIF1, MTRNR2L5, MTRNR2L7

Weak evidence from PAR-CLIP, PMID 22100165 (4):
SANBR, SLC35A1, ITM2A, NINJ1

Weak evidence from PAR-CLIP, PMID 22291592 (2):
ARHGAP15 ZBED3

Weak evidence from PAR-CLIP, PMID 23446348 (10):
PHF19, SPRED1, SUB1, EIF6, PMAIP1, PURG, ZNFX1, TLCD5, ZNF12, TBX20

Weak evidence from PAR-CLIP, PMID 23592263 (8):
ZFP36 SEC23A ZIC5 SELENOT CCT2 IER2 EIF1AX SH3RF1

Weak evidence from PAR-CLIP, PMID 24398324 (3):
GPX8, SUMO1, ZNF703

Weak evidence from PAR-CLIP, PMID 26701625 (4):
CALM3, FNDC9, SLC7A5, UBR4

Weak evidence from PAR-CLIP, PMID 27292025 (5):
GEN1 PRPS1 TNS1 VAMP3 ZNF431

microRNA: hsa-miR-5700
